Pathway figure: Signal transduction of vascular endothelial growth factor receptors
Paper: Vascular endothelial growth factor signaling in health and disease: from molecular mechanisms to therapeutic perspectives. Chunsik Lee, et al. Signal Transduct Target Ther. 2025;10(NA). PMC12086256, F6
Candidate Homo sapiens genes, from OCR of the figure and alias matching: GAB1, SHB, FYN, CRK, GRB2, BTRCP1, SRC, PAK2

Caption: Signal transduction of vascular endothelial growth factor receptors. a VEGFR1: Schematic representation of critical phosphorylation sites and their roles in signaling. Y794 in the juxtamembrane domain facilitates PLCγ1 binding and eNOS activation, promoting nitric oxide (NO) release and tubular structure formation. Y1169 recruits PLCγ1, while Y1213 enables binding of SH2 domain proteins such as PLCγ1, SHP2, and GRB2, supporting PI3K-mediated cell survival and proliferation. Y1242 and Y1333 support PLCγ1 phosphorylation but are insufficient for full mitogenic signaling. VEGF165b inhibits Y1333 phosphorylation, suppressing VEGFR1-STAT3 signaling, which can be restored to enhance angiogenesis in peripheral artery disease. b VEGFR2: Key phosphorylation sites and their roles in vascular functions. Y801 and Y1214 activate GAB1, promoting PI3K/AKT signaling, endothelial survival, migration, and NO production. Y951 (Y949 in mice) binds TSAd, regulating vascular permeability via the VEGFR2-TSAd-SRC complex. Y1054 and Y1059 are essential for full kinase activity, while Y1175 recruits adaptor proteins such as SHB and PLCγ1. Serine phosphorylation at S1183 and S1188 in mice (S1185 and S1190 in humans) promotes VEGFR2 degradation via β-TRCP1-mediated ubiquitination, regulating receptor stability. c VEGFR3: Schematic representation of essential phosphorylation sites and their roles in cell signaling. Phosphorylation at Y1063 recruits CRK I/II, activating the JNK pathway to support cell survival. Y1230 and Y1231 facilitate GRB2 recruitment, initiating ERK and AKT signaling pathways that promote cell proliferation and migration. Y1337 acts as a docking site for the GRB2-SHC complex, driving RAS-mediated signaling. PLCγ1 Phospholipase C gamma 1, GAB1 GRB2-associated binding protein 1, SHP2 Src homology-2 domain-containing protein tyrosine phosphatase-2, GRB2 growth factor receptor-bound protein 2, PI3K Phosphoinositide 3-kinase, TSad T cell-specific adapter protein, SHC SH2 domain protein C1, SHB SH2 domain-containing adapter protein B, SCK SHC-like protein, CRK I/II CT10 regulator of kinase I and II. Created in BioRendender.com
